KCND2 (potassium voltage-gated channel, Shal-related subfamily, member 2)
Signalling relations curated in SPIKE. Organism: Homo sapiens.

- Interacts with: EIF6 [PMID 15358149]; KCNIP1 [PMID 15358149]